Pilocarpine
Homo sapiens, Comparative Toxicogenomics Database, MeSH D010862

Pilocarpine results in increased expression of protein:
- CHRM1, CHRM2, CHRM3, CHRM4, CHRM5, HMOX1, NFE2L2, NQO1 (PMID 32234387)

Pilocarpine results in increased activity of protein:
- CASP3, MAPK8 (PMID 19927300)
- CHRM1 (PMID 11527950)

Pilocarpine results in decreased activity of protein:
- CYP2A6 (PMID 12464242)

Pilocarpine results in increased secretion of protein:
- GPT (PMID 32234387)

Pilocarpine results in increased phosphorylation of protein:
- PTK2 (PMID 10537051)

Interactions in context:
- 1,2-bis(2-aminophenoxy)ethane N,N,N',N'-tetraacetic acid acetoxymethyl ester inhibits the reaction [Pilocarpine results in increased activity of CASP3 protein] (PMID 19927300)
- 1,2-bis(2-aminophenoxy)ethane-N,N,N',N'-tetraacetic acid inhibits the reaction [Pilocarpine results in increased activity of CASP3 protein] (PMID 19927300)
- 1-(6-((3-methoxyestra-1,3,5(10)-trien-17-yl)amino)hexyl)-1H-pyrrole-2,5-dione inhibits the reaction [Pilocarpine results in increased activity of CASP3 protein] (PMID 19927300)
- Verapamil inhibits the reaction [Pilocarpine results in increased activity of CASP3 protein] (PMID 19927300)
- brucine promotes the reaction [Pilocarpine binds to CHRM1 protein] (PMID 9224827)
- CHRM1 protein binds to Pilocarpine (PMID 9224827)
- [Pilocarpine results in increased activity of CHRM1 protein] which results in increased abundance of Calcium (PMID 11527950)
- CHRM2 protein binds to Pilocarpine (PMID 9224827)
- eburnamonine promotes the reaction [Pilocarpine binds to CHRM2 protein] (PMID 9224827)
- brucine promotes the reaction [Pilocarpine binds to CHRM3 protein] (PMID 9224827)
- CHRM3 protein binds to Pilocarpine (PMID 9224827)
- brucine promotes the reaction [Pilocarpine binds to CHRM4 protein] (PMID 9224827)
- CHRM4 protein binds to Pilocarpine (PMID 9224827)
- eburnamonine promotes the reaction [Pilocarpine binds to CHRM4 protein] (PMID 9224827)
- Edaravone inhibits the reaction [[Pilocarpine co-treated with Lithium] results in increased expression of IL1B mRNA] (PMID 19951488)
- Edaravone inhibits the reaction [[Pilocarpine co-treated with Lithium] results in increased expression of IL1B protein] (PMID 19951488)
- [Pilocarpine co-treated with Lithium] results in increased expression of IL1B mRNA (PMID 19951488)
- [Pilocarpine co-treated with Lithium] results in increased expression of IL1B protein (PMID 19951488)
- 1,2-bis(2-aminophenoxy)ethane N,N,N',N'-tetraacetic acid acetoxymethyl ester inhibits the reaction [Pilocarpine results in increased activity of MAPK8 protein] (PMID 19927300)
- 1,2-bis(2-aminophenoxy)ethane-N,N,N',N'-tetraacetic acid inhibits the reaction [Pilocarpine results in increased activity of MAPK8 protein] (PMID 19927300)
- 1-(6-((3-methoxyestra-1,3,5(10)-trien-17-yl)amino)hexyl)-1H-pyrrole-2,5-dione inhibits the reaction [Pilocarpine results in increased activity of MAPK8 protein] (PMID 19927300)
- W 7 inhibits the reaction [Pilocarpine results in increased activity of MAPK8 protein] (PMID 19927300)
- [Pilocarpine co-treated with Wortmannin] results in increased phosphorylation of PTK2 protein (PMID 10537051)
- Pilocarpine inhibits the reaction [SLC22A2 protein results in increased uptake of 4-(4-dimethylaminostyryl)-1-methylpyridinium] (PMID 21599003)

Effects on cell and tissue processes:
- Pilocarpine results in increased apoptotic DNA fragmentation, in Skin, Fibroblasts (PMID 19927300)
- 1-(6-((3-methoxyestra-1,3,5(10)-trien-17-yl)amino)hexyl)-1H-pyrrole-2,5-dione inhibits the reaction [Pilocarpine results in increased apoptotic process], in Skin, Fibroblasts (PMID 19927300)
- Atropine inhibits the reaction [Pilocarpine results in increased apoptotic process], in Skin, Fibroblasts (PMID 19927300)
- Calcium affects the reaction [Pilocarpine results in increased apoptotic process], in Skin, Fibroblasts (PMID 19927300)
- CHRM1 protein affects the reaction [Pilocarpine results in increased apoptotic process], in Skin, Fibroblasts (PMID 19927300)
- CHRM3 protein affects the reaction [Pilocarpine results in increased apoptotic process], in Skin, Fibroblasts (PMID 19927300)
- Pilocarpine results in increased apoptotic process, in Skin, Fibroblasts (PMID 19927300)
- Piperidines inhibits the reaction [Pilocarpine results in increased apoptotic process], in Skin, Fibroblasts (PMID 19927300)
- Pirenzepine inhibits the reaction [Pilocarpine results in increased apoptotic process], in Skin, Fibroblasts (PMID 19927300)
- pyrazolanthrone inhibits the reaction [Pilocarpine results in increased apoptotic process], in Skin, Fibroblasts (PMID 19927300)
- Verapamil inhibits the reaction [Pilocarpine results in increased apoptotic process], in Skin, Fibroblasts (PMID 19927300)
- W 7 inhibits the reaction [Pilocarpine results in increased apoptotic process], in Skin, Fibroblasts (PMID 19927300)
- Pilocarpine results in decreased cellular metabolic process, in Liver, Cell Line (PMID 32234387)
- Pilocarpine results in increased vasodilation, in Blood Vessels (PMID 8495302)
